Curated chemical-gene interactions, Comparative Toxicogenomics Database
Organism: Azumapecten farreri

Effects on cell and tissue processes:
- [sodium arsenate results in increased lipid oxidation] which results in increased abundance of the compound, in Gills (PMID 36459772)
- [sodium arsenite results in increased lipid oxidation] which results in increased abundance of the compound, in Gills (PMID 36459772)

Compound: Malondialdehyde (MeSH D008315)
